A mathematical model (Homo sapiens; Severe acute respiratory syndrome coronavirus 2)

Compartments: India (size 1) NCIT:C16727

Species
- Susceptible: initial 902654; NCIT:C171133
- Infected: initial 1; NCIT:C171133
- Asymptomatic: initial 114; NCIT:C171133
- Susceptible_quarantined: initial 10785; NCIT:C71902; NCIT:C171133
- Infected_quarantined: symbol Exposed_quarantined; initial 0; NCIT:C71902; NCIT:C171133
- Recovered: initial 0

Reactions
1. Susceptible_to_Susceptible_quarantined: Susceptible => Susceptible_quarantined
   modifier: Infected (raises the rate)
   rate = Wuhan * Rate_Law_for_Susceptible_to_Susceptible_quarantined(beta_s, rho_s, epsilon_s, Susceptible, Infected, Total_population)
   NCIT:C71902, NCIT:C171133
2. Infected_to_Recovered: Infected => Recovered
   rate = Wuhan * xi_i * Infected
   NCIT:C25746
3. Susceptible_quarantined_to_Susceptible: Susceptible_quarantined => Susceptible
   rate = Wuhan * m_s * Susceptible_quarantined
4. Susceptible_to_Deceased: Susceptible => (nothing)
   rate = Wuhan * delta * Susceptible
   NCIT:C28554
5. Susceptible_quarantined_to_Deceased: Susceptible_quarantined => (nothing)
   rate = Wuhan * delta * Susceptible_quarantined
   NCIT:C28554
6. Susceptible_to_Asymptomatic: Susceptible => Asymptomatic
   modifier: Infected (raises the rate)
   rate = Wuhan * Rate_Law_for_Susceptible_to_Asymptomatic(beta_s, rho_s, epsilon_s, Susceptible, Infected, Total_population)
   NCIT:C128320, NCIT:C168447, NCIT:C171133
7. Susceptible_to_Infected_quarantined: Susceptible => Infected_quarantined
   modifier: Infected (raises the rate)
   rate = Wuhan * Rate_Law_for_Susceptible_to_Infected_quarantined(beta_s, epsilon_s, rho_s, Susceptible, Infected, Total_population)
   NCIT:C171133, NCIT:C128320, NCIT:C71902
8. Asymptomatic_to_Infected: Asymptomatic => Infected
   rate = Wuhan * gamma_a * Asymptomatic
   NCIT:C128320, NCIT:C168447, NCIT:C171133
9. Asymptomatic_to_Recovered: Asymptomatic => Recovered
   rate = Wuhan * xi_a * Asymptomatic
   NCIT:C25746
10. Asymptomatic_to_Deceased: Asymptomatic => (nothing)
   rate = Wuhan * delta * Asymptomatic
   NCIT:C28554
11. Infected_to_Deceased: Infected => (nothing)
   rate = Wuhan * delta * Infected
   NCIT:C28554
12. Infected_to_Infected_quarantined: Infected => Infected_quarantined
   rate = Wuhan * gamma_i * Infected
   NCIT:C171133, NCIT:C71902
13. Infected_quarantined_to_Recovered: Infected_quarantined => Recovered
   rate = Wuhan * xi_q * Exposed_quarantined
   NCIT:C25746
14. Infected_quarantined_to_Deceased: Infected_quarantined => (nothing)
   rate = Wuhan * delta * Exposed_quarantined
   NCIT:C28554
15. Recovered_to_Deceased: Recovered => (nothing)
   rate = Wuhan * delta * Recovered
   NCIT:C28554

Rules and equations
- Cumulative_cases = Exposed_quarantined
- Total_population = Asymptomatic + Infected + Exposed_quarantined + Recovered + Susceptible + Susceptible_quarantined

Functions
- Rate_Law_for_Susceptible_to_Susceptible_quarantined(beta_s, rho_s, epsilon_s, S, I, n) = rho_s * (1 - beta_s) * epsilon_s * S * I / n
- Rate_Law_for_Susceptible_to_Infected_quarantined(beta_s, epsilon_S, rho_s, S, I, n) = beta_s * epsilon_S * rho_s * S * I / n
- Rate_Law_for_Susceptible_to_Asymptomatic(beta_s, rho_s, epsilon_s, S, I, n) = beta_s * (1 - rho_s) * epsilon_s * S * I / n

Parameters
lambda_s = 0; beta_s = 0.8799; rho_s = 0.3199; epsilon_s = 14.83; delta = 0; m_s = 0.04167; gamma_a = 0.0168; xi_a = 0.71; gamma_i = 0.07151; xi_i = 0.0286; xi_q = 0.13369

This is Sarkar2020 - SAIR model of COVID-19 transmission with quarantine measures in India (BioModels BIOMD0000000977).

Organism: Homo sapiens; Severe acute respiratory syndrome coronavirus 2
Publication: PMID 32834603
Annotated as: DOID:0080600

In India, 100,340 confirmed cases and 3155 confirmed deaths due to COVID-19 were reported as of May 18, 2020. Due to absence of specific vaccine or therapy, non-pharmacological interventions including so- cial distancing, contact tracing are essential to end the worldwide COVID-19. We propose a mathematical model that predicts the dynamics of COVID-19 in 17 provinces of India and the overall India. A complete scenario is given to demonstrate the estimated pandemic life cycle along with the real data or history to date, which in turn divulges the predicted inflection point and ending phase of SARS-CoV-2. The proposed model monitors the dynamics of six compartments, namely susceptible (S), asymptomatic (A), recovered (R), infected (I), isolated infected ( I q ) and quarantined susceptible ( S q ), collectively expressed SARII q S q . A sensitivity analysis is conducted to determine the robustness of model predictions to parameter values and the sensitive parameters are estimated from the real data on the COVID-19 pandemic in India. Our re- sults reveal that achieving a reduction in the contact rate between uninfected and infected individuals by quarantined the susceptible individuals, can effectively reduce the basic reproduction number. Our model simulations demonstrate that the elimination of ongoing SARS-CoV-2 pandemic is possible by combining the restrictive social distancing and contact tracing. Our predictions are based on real data with reason- able assumptions, whereas the accurate course of epidemic heavily depends on how and when quaran- tine, isolation and precautionary measures are enforced.